Pathway: L-valine biosynthesis
Organism: Edwardsiella ictaluri (strain 93-146)

Class: Amino-acid biosynthesis

Sub-pathway: L-valine from pyruvate
Step 2 of 4: Ketol-acid reductoisomerase (NADP(+)), gene ilvC (NT01EI_0083), UniProt C5BBA8, EC 1.1.1.86
  (2R)-2,3-dihydroxy-3-methylbutanoate + NADP(+) = (2S)-2-acetolactate + NADPH + H(+) [RHEA:22068]
  (2R,3R)-2,3-dihydroxy-3-methylpentanoate + NADP(+) = (S)-2-ethyl-2-hydroxy-3-oxobutanoate + NADPH + H(+) [RHEA:13493]
  Cofactors: Mg(2+)
  Evidence for the pathway: by sequence model
Step 3 of 4: Dihydroxy-acid dehydratase, gene ilvD (NT01EI_0080), UniProt C5BBA5, EC 4.2.1.9
  (2R)-2,3-dihydroxy-3-methylbutanoate => 3-methyl-2-oxobutanoate + H2O [RHEA:24809]
  (2R,3R)-2,3-dihydroxy-3-methylpentanoate => (S)-3-methyl-2-oxopentanoate + H2O [RHEA:27694]
  Cofactors: [2Fe-2S] cluster, Mg(2+)
  Evidence for the pathway: by sequence model
